LRCH4: pathway-derived functional interactions
Reactome functional interaction network. Organism: Homo sapiens.

LRCH4 is acted on by [expression control] FOS, ZEB1.